Biphenyl Compounds
Rattus norvegicus, Comparative Toxicogenomics Database, MeSH D001713

Interactions in context:
- Biphenyl Compounds analog inhibits the reaction [Metribolone binds to AR protein] (PMID 3695475)
